One subsystem of iKS1317 (BioModels BIOMD0000001087), a genome-scale metabolic model of an unnamed organism: 136 reactions and 20 genes.
The model assigns no subsystems; reactions are grouped by the KEGG pathway of their KEGG reaction, so a group may be only a fragment of its pathway.

- 2 Phosphatidylglycerol (didodecanoyl, n-C12:0) ⇌ cardiolipin (tetradodecanoyl, n-C12:0) + Glycerol in the cytoplasm. cardiolipin synthase (n-C12:0), encoded by SC3A4.07c.
- 2 Phosphatidylglycerol (ditetradecanoyl, n-C14:0) ⇌ cardiolipin (tetratetradecanoyl, n-C14:0) + Glycerol in the cytoplasm. cardiolipin synthase (n-C14:0), encoded by SC3A4.07c.
- 2 Phosphatidylglycerol (ditetradec-7-enoyl, n-C14:1) ⇌ cardiolipin (tetratetradec-7-enoyl, n-C14:1) + Glycerol in the cytoplasm. cardiolipin synthase (n-C14:1), encoded by SC3A4.07c.
- 2 Phosphatidylglycerol (dipentadecanoyl, n-C15:0) ⇌ cardiolipin (tetrapentadecanoyl, n-C15:0) + Glycerol in the cytoplasm. cardiolipin synthase (n-C15:0), encoded by SC3A4.07c.
- 2 Phosphatidylglycerol (dihexadecanoyl, n-C16:0) ⇌ cardiolipin (tetrahexadecanoyl, n-C16:0) + Glycerol in the cytoplasm. cardiolipin synthase (n-C16:0), encoded by SC3A4.07c.
- 2 Phosphatidylglycerol (dihexadec-9-enoyl, n-C16:1) ⇌ cardiolipin (tetrahexadec-9-enoyl, n-C16:1) + Glycerol in the cytoplasm. cardiolipin synthase (n-C16:1), encoded by SC3A4.07c.
- 2 Phosphatidylglycerol (diheptadecanoyl, n-C17:0) ⇌ cardiolipin (tetraheptadecanoyl, n-C17:0) + Glycerol in the cytoplasm. cardiolipin synthase (n-C17:0), encoded by SC3A4.07c.
- 2 Phosphatidylglycerol (dioctadecanoyl, n-C18:0) ⇌ cardiolipin (tetraoctadecanoyl, n-C18:0) + Glycerol in the cytoplasm. cardiolipin synthase (n-C18:0), encoded by SC3A4.07c.
- 2 Phosphatidylglycerol (dioctadec-11-enoyl, n-C18:1) ⇌ cardiolipin (tetraoctadec-11-enoyl, n-C18:1) + Glycerol in the cytoplasm. cardiolipin synthase (n-C18:1), encoded by SC3A4.07c.
- 2 Phosphatidylglycerol (diante-isopentadecanoyl, ante-iso-C15:0) ⇌ cardiolipin (ante-isotetrapentadecanoyl, ante-iso-C15:0) + Glycerol in the cytoplasm. cardiolipin synthase (ante-iso-C15:0), encoded by SC3A4.07c.
- 2 Phosphatidylglycerol (diante-isoheptadecanoyl, ante-iso-C17:0) ⇌ cardiolipin (ante-isotetraheptadecanoyl, ante-iso-C17:0) + Glycerol in the cytoplasm. cardiolipin synthase (ante-iso-C17:0), encoded by SC3A4.07c.
- 2 Phosphatidylglycerol (diisotetradecanoyl, iso-C14:0) ⇌ cardiolipin (isotetratetradecanoyl, iso-C14:0) + Glycerol in the cytoplasm. cardiolipin synthase (iso-C14:0), encoded by SC3A4.07c.
- 2 Phosphatidylglycerol (diisopentadecanoyl, iso-C15:0) ⇌ cardiolipin (isotetrapentadecanoyl, iso-C15:0) + Glycerol in the cytoplasm. cardiolipin synthase (iso-C15:0), encoded by SC3A4.07c.
- 2 Phosphatidylglycerol (diisohexadecanoyl, iso-C16:0) ⇌ cardiolipin (isotetrahexadecanoyl, iso-C16:0) + Glycerol in the cytoplasm. cardiolipin synthase (iso-C16:0), encoded by SC3A4.07c.
- 2 Phosphatidylglycerol (diisoheptadecanoyl, iso-C17:0) ⇌ cardiolipin (isotetraheptadecanoyl, iso-C17:0) + Glycerol in the cytoplasm. cardiolipin synthase (iso-C17:0), encoded by SC3A4.07c.
- 2 Phosphatidylglycerol (diisooctadecanoyl, iso-C18:0) ⇌ cardiolipin (isotetraoctadecanoyl, iso-C18:0) + Glycerol in the cytoplasm. cardiolipin synthase (iso-C18:0), encoded by SC3A4.07c.
- CTP + H+ + 1,2-didodecanoyl-sn-glycerol 3-phosphate → CDP-1,2-didodecanoylglycerol + Diphosphate in the cytoplasm. CDP-diacylglycerol synthetase (n-C12:0) (EC 2.7.7.41), encoded by SC6A9.39c.
- CDP-1,2-didodecanoylglycerol + Phosphatidylglycerol (didodecanoyl, n-C12:0) → cardiolipin (tetradodecanoyl, n-C12:0) + CMP + H+ in the cytoplasm. cardiolipin synthase II (n-C12:0) (EC 2.7.8.41), encoded by SC1A8A.09c.
- CDP-1,2-didodecanoylglycerol + Glycerol 3-phosphate → CMP + H+ + Phosphatidylglycerophosphate (didodecanoyl, n-C12:0) in the cytoplasm. Phosphatidylglycerol synthase (n-C12:0) (EC 2.7.8.5), encoded by SCL2.17c or pgsA.
- CDP-1,2-didodecanoylglycerol + myo-Inositol → CMP + H+ + phosphatidylinositol (didodecanoyl, n-C12:0) in the cytoplasm. Phosphatidylinositol synthase (n-C12:0), encoded by SCL2.17c.
- CDP-1,2-didodecanoylglycerol + L-Serine → CMP + H+ + phosphatidylserine (didodecanoyl, n-C12:0) in the cytoplasm. Phosphatidylserine syntase (n-C12:0) (EC 2.7.8.8), encoded by SC9C7.03c.
- H+ + phosphatidylserine (didodecanoyl, n-C12:0) → CO2 + phosphatidylethanolamine (didodecanoyl, n-C12:0) in the cytoplasm. Phosphatidylserine decarboxylase (n-C12:0) (EC 4.1.1.65), encoded by SC9C7.04c.
- CTP + H+ + 1,2-ditetradecanoyl-sn-glycerol 3-phosphate → CDP-1,2-ditetradecanoylglycerol + Diphosphate in the cytoplasm. CDP-diacylglycerol synthetase (n-C14:0) (EC 2.7.7.41), encoded by SC6A9.39c.
- CDP-1,2-ditetradecanoylglycerol + Phosphatidylglycerol (ditetradecanoyl, n-C14:0) → cardiolipin (tetratetradecanoyl, n-C14:0) + CMP + H+ in the cytoplasm. cardiolipin synthase II (n-C14:0) (EC 2.7.8.41), encoded by SC1A8A.09c.
- CDP-1,2-ditetradecanoylglycerol + Glycerol 3-phosphate → CMP + H+ + Phosphatidylglycerophosphate (ditetradecanoyl, n-C14:0) in the cytoplasm. Phosphatidylglycerol synthase (n-C14:0) (EC 2.7.8.5), encoded by SCL2.17c or pgsA.
- CDP-1,2-ditetradecanoylglycerol + myo-Inositol → CMP + H+ + phosphatidylinositol (ditetradecanoyl, n-C14:0) in the cytoplasm. Phosphatidylinositol synthase (n-C14:0), encoded by SCL2.17c.
- CDP-1,2-ditetradecanoylglycerol + L-Serine → CMP + H+ + phosphatidylserine (ditetradecanoyl, n-C14:0) in the cytoplasm. Phosphatidylserine syntase (n-C14:0) (EC 2.7.8.8), encoded by SC9C7.03c.
- H+ + phosphatidylserine (ditetradecanoyl, n-C14:0) → CO2 + phosphatidylethanolamine (ditetradecanoyl, n-C14:0) in the cytoplasm. Phosphatidylserine decarboxylase (n-C14:0) (EC 4.1.1.65), encoded by SC9C7.04c.
- CTP + H+ + 1,2-ditetradec-7-enoyl-sn-glycerol 3-phosphate → CDP-1,2-ditetradec-7-enoylglycerol + Diphosphate in the cytoplasm. CDP-diacylglycerol synthetase (n-C14:1) (EC 2.7.7.41), encoded by SC6A9.39c.
- CDP-1,2-ditetradec-7-enoylglycerol + Phosphatidylglycerol (ditetradec-7-enoyl, n-C14:1) → cardiolipin (tetratetradec-7-enoyl, n-C14:1) + CMP + H+ in the cytoplasm. cardiolipin synthase II (n-C14:1) (EC 2.7.8.41), encoded by SC1A8A.09c.
- CDP-1,2-ditetradec-7-enoylglycerol + Glycerol 3-phosphate → CMP + H+ + Phosphatidylglycerophosphate (ditetradec-7-enoyl, n-C14:1) in the cytoplasm. Phosphatidylglycerol synthase (n-C14:1) (EC 2.7.8.5), encoded by SCL2.17c or pgsA.
- CDP-1,2-ditetradec-7-enoylglycerol + myo-Inositol → CMP + H+ + phosphatidylinositol (ditetradec-7-enoyl, n-C14:1) in the cytoplasm. Phosphatidylinositol synthase (n-C14:1), encoded by SCL2.17c.
- CDP-1,2-ditetradec-7-enoylglycerol + L-Serine → CMP + H+ + phosphatidylserine (ditetradec-7-enoyl, n-C14:1) in the cytoplasm. Phosphatidylserine syntase (n-C14:1) (EC 2.7.8.8), encoded by SC9C7.03c.
- H+ + phosphatidylserine (ditetradec-7-enoyl, n-C14:1) → CO2 + phosphatidylethanolamine (ditetradec-7-enoyl, n-C14:1) in the cytoplasm. Phosphatidylserine decarboxylase (n-C14:1) (EC 4.1.1.65), encoded by SC9C7.04c.
- CTP + H+ + 1,2-dipentadecanoyl-sn-glycerol 3-phosphate → CDP-1,2-dipentadecanoylglycerol + Diphosphate in the cytoplasm. CDP-diacylglycerol synthetase (n-C15:0) (EC 2.7.7.41), encoded by SC6A9.39c.
- CDP-1,2-dipentadecanoylglycerol + Phosphatidylglycerol (dipentadecanoyl, n-C15:0) → cardiolipin (tetrapentadecanoyl, n-C15:0) + CMP + H+ in the cytoplasm. cardiolipin synthase II (n-C15:0) (EC 2.7.8.41), encoded by SC1A8A.09c.
- CDP-1,2-dipentadecanoylglycerol + Glycerol 3-phosphate → CMP + H+ + Phosphatidylglycerophosphate (dipentadecanoyl, n-C15:0) in the cytoplasm. Phosphatidylglycerol synthase (n-C15:0) (EC 2.7.8.5), encoded by SCL2.17c or pgsA.
- CDP-1,2-dipentadecanoylglycerol + myo-Inositol → CMP + H+ + phosphatidylinositol (dipentadecanoyl, n-C15:0) in the cytoplasm. Phosphatidylinositol synthase (n-C15:0), encoded by SCL2.17c.
- CDP-1,2-dipentadecanoylglycerol + L-Serine → CMP + H+ + phosphatidylserine (dipentadecanoyl, n-C15:0) in the cytoplasm. Phosphatidylserine syntase (n-C15:0) (EC 2.7.8.8), encoded by SC9C7.03c.
- H+ + phosphatidylserine (dipentadecanoyl, n-C15:0) → CO2 + phosphatidylethanolamine (dipentadecanoyl, n-C15:0) in the cytoplasm. Phosphatidylserine decarboxylase (n-C15:0) (EC 4.1.1.65), encoded by SC9C7.04c.
- CTP + H+ + 1,2-dihexadecanoyl-sn-glycerol 3-phosphate → CDP-1,2-dihexadecanoylglycerol + Diphosphate in the cytoplasm. CDP-diacylglycerol synthetase (n-C16:0) (EC 2.7.7.41), encoded by SC6A9.39c.
- CDP-1,2-dihexadecanoylglycerol + Phosphatidylglycerol (dihexadecanoyl, n-C16:0) → cardiolipin (tetrahexadecanoyl, n-C16:0) + CMP + H+ in the cytoplasm. cardiolipin synthase II (n-C16:0) (EC 2.7.8.41), encoded by SC1A8A.09c.
- CDP-1,2-dihexadecanoylglycerol + Glycerol 3-phosphate → CMP + H+ + Phosphatidylglycerophosphate (dihexadecanoyl, n-C16:0) in the cytoplasm. Phosphatidylglycerol synthase (n-C16:0) (EC 2.7.8.5), encoded by SCL2.17c or pgsA.
- CDP-1,2-dihexadecanoylglycerol + myo-Inositol → CMP + H+ + phosphatidylinositol (dihexadecanoyl, n-C16:0) in the cytoplasm. Phosphatidylinositol synthase (n-C16:0), encoded by SCL2.17c.
- CDP-1,2-dihexadecanoylglycerol + L-Serine → CMP + H+ + phosphatidylserine (dihexadecanoyl, n-C16:0) in the cytoplasm. Phosphatidylserine syntase (n-C16:0) (EC 2.7.8.8), encoded by SC9C7.03c.
- H+ + phosphatidylserine (dihexadecanoyl, n-C16:0) → CO2 + phosphatidylethanolamine (dihexadecanoyl, n-C16:0) in the cytoplasm. Phosphatidylserine decarboxylase (n-C16:0) (EC 4.1.1.65), encoded by SC9C7.04c.
- CTP + H+ + 1,2-dihexadec-9-enoyl-sn-glycerol 3-phosphate → CDP-1,2-dihexadec-9-enoylglycerol + Diphosphate in the cytoplasm. CDP-diacylglycerol synthetase (n-C16:1) (EC 2.7.7.41), encoded by SC6A9.39c.
- CDP-1,2-dihexadec-9-enoylglycerol + Phosphatidylglycerol (dihexadec-9-enoyl, n-C16:1) → cardiolipin (tetrahexadec-9-enoyl, n-C16:1) + CMP + H+ in the cytoplasm. cardiolipin synthase II (n-C16:1) (EC 2.7.8.41), encoded by SC1A8A.09c.
- CDP-1,2-dihexadec-9-enoylglycerol + Glycerol 3-phosphate → CMP + H+ + Phosphatidylglycerophosphate (dihexadec-9-enoyl, n-C16:1) in the cytoplasm. Phosphatidylglycerol synthase (n-C16:1) (EC 2.7.8.5), encoded by SCL2.17c or pgsA.
- CDP-1,2-dihexadec-9-enoylglycerol + myo-Inositol → CMP + H+ + phosphatidylinositol (dihexadec-9enoyl, n-C16:1) in the cytoplasm. Phosphatidylinositol synthase (n-C16:1), encoded by SCL2.17c.
- CDP-1,2-dihexadec-9-enoylglycerol + L-Serine → CMP + H+ + phosphatidylserine (dihexadec-9-enoyl, n-C16:1) in the cytoplasm. Phosphatidylserine syntase (n-C16:1) (EC 2.7.8.8), encoded by SC9C7.03c.
- H+ + phosphatidylserine (dihexadec-9-enoyl, n-C16:1) → CO2 + phosphatidylethanolamine (dihexadec-9enoyl, n-C16:1) in the cytoplasm. Phosphatidylserine decarboxylase (n-C16:1) (EC 4.1.1.65), encoded by SC9C7.04c.
- CTP + H+ + 1,2-diheptadecanoyl-sn-glycerol 3-phosphate → CDP-1,2-diheptadecanoylglycerol + Diphosphate in the cytoplasm. CDP-diacylglycerol synthetase (n-C17:0) (EC 2.7.7.41), encoded by SC6A9.39c.
- CDP-1,2-diheptadecanoylglycerol + Phosphatidylglycerol (diheptadecanoyl, n-C17:0) → cardiolipin (tetraheptadecanoyl, n-C17:0) + CMP + H+ in the cytoplasm. cardiolipin synthase II (n-C17:0) (EC 2.7.8.41), encoded by SC1A8A.09c.
- CDP-1,2-diheptadecanoylglycerol + Glycerol 3-phosphate → CMP + H+ + Phosphatidylglycerophosphate (diheptadecanoyl, n-C17:0) in the cytoplasm. Phosphatidylglycerol synthase (n-C17:0) (EC 2.7.8.5), encoded by SCL2.17c or pgsA.
- CDP-1,2-diheptadecanoylglycerol + myo-Inositol → CMP + H+ + phosphatidylinositol (diheptadecanoyl, n-C17:0) in the cytoplasm. Phosphatidylinositol synthase (n-C17:0), encoded by SCL2.17c.
- CDP-1,2-diheptadecanoylglycerol + L-Serine → CMP + H+ + phosphatidylserine (diheptadecanoyl, n-C17:0) in the cytoplasm. Phosphatidylserine syntase (n-C17:0) (EC 2.7.8.8), encoded by SC9C7.03c.
- H+ + phosphatidylserine (diheptadecanoyl, n-C17:0) → CO2 + phosphatidylethanolamine (diheptadecanoyl, n-C17:0) in the cytoplasm. Phosphatidylserine decarboxylase (n-C17:0) (EC 4.1.1.65), encoded by SC9C7.04c.
- CTP + H+ + 1,2-dioctadecanoyl-sn-glycerol 3-phosphate → CDP-1,2-dioctadecanoylglycerol + Diphosphate in the cytoplasm. CDP-diacylglycerol synthetase (n-C18:0) (EC 2.7.7.41), encoded by SC6A9.39c.
- CDP-1,2-dioctadecanoylglycerol + Phosphatidylglycerol (dioctadecanoyl, n-C18:0) → cardiolipin (tetraoctadecanoyl, n-C18:0) + CMP + H+ in the cytoplasm. cardiolipin synthase II (n-C18:0) (EC 2.7.8.41), encoded by SC1A8A.09c.
- CDP-1,2-dioctadecanoylglycerol + Glycerol 3-phosphate → CMP + H+ + Phosphatidylglycerophosphate (dioctadecanoyl, n-C18:0) in the cytoplasm. Phosphatidylglycerol synthase (n-C18:0) (EC 2.7.8.5), encoded by SCL2.17c or pgsA.
- CDP-1,2-dioctadecanoylglycerol + myo-Inositol → CMP + H+ + phosphatidylinositol (dioctadecanoyl, n-C18:0) in the cytoplasm. Phosphatidylinositol synthase (n-C18:0), encoded by SCL2.17c.
- CDP-1,2-dioctadecanoylglycerol + L-Serine → CMP + H+ + phosphatidylserine (dioctadecanoyl, n-C18:0) in the cytoplasm. Phosphatidylserine syntase (n-C18:0) (EC 2.7.8.8), encoded by SC9C7.03c.
- H+ + phosphatidylserine (dioctadecanoyl, n-C18:0) → CO2 + phosphatidylethanolamine (dioctadecanoyl, n-C18:0) in the cytoplasm. Phosphatidylserine decarboxylase (n-C18:0) (EC 4.1.1.65), encoded by SC9C7.04c.
- CTP + H+ + 1,2-dioctadec-11-enoyl-sn-glycerol 3-phosphate → CDP-1,2-dioctadec-11-enoylglycerol + Diphosphate in the cytoplasm. CDP-diacylglycerol synthetase (n-C18:1) (EC 2.7.7.41), encoded by SC6A9.39c.
- CDP-1,2-dioctadec-11-enoylglycerol + Phosphatidylglycerol (dioctadec-11-enoyl, n-C18:1) → cardiolipin (tetraoctadec-11-enoyl, n-C18:1) + CMP + H+ in the cytoplasm. cardiolipin synthase II (n-C18:1) (EC 2.7.8.41), encoded by SC1A8A.09c.
- CDP-1,2-dioctadec-11-enoylglycerol + Glycerol 3-phosphate → CMP + H+ + Phosphatidylglycerophosphate (dioctadec-11-enoyl, n-C18:1) in the cytoplasm. Phosphatidylglycerol synthase (n-C18:1) (EC 2.7.8.5), encoded by SCL2.17c or pgsA.
- CDP-1,2-dioctadec-11-enoylglycerol + myo-Inositol → CMP + H+ + phosphatidylinositol (dioctadec-11-enoyl, n-C18:1) in the cytoplasm. Phosphatidylinositol synthase (n-C18:1), encoded by SCL2.17c.
- CDP-1,2-dioctadec-11-enoylglycerol + L-Serine → CMP + H+ + phosphatidylserine (dioctadec-11-enoyl, n-C18:1) in the cytoplasm. Phosphatidylserine syntase (n-C18:1) (EC 2.7.8.8), encoded by SC9C7.03c.
- H+ + phosphatidylserine (dioctadec-11-enoyl, n-C18:1) → CO2 + phosphatidylethanolamine (dioctadec-11-enoyl, n-C18:1) in the cytoplasm. Phosphatidylserine decarboxylase (n-C18:1) (EC 4.1.1.65), encoded by SC9C7.04c.
- CTP + H+ + 1,2-diante-isopentadecanoyl-sn-glycerol 3-phosphate → CDP-1,2-diante-isopentadecanoylglycerol + Diphosphate in the cytoplasm. CDP-diacylglycerol synthetase (ante-iso-C15:0) (EC 2.7.7.41), encoded by SC6A9.39c.
- CDP-1,2-diante-isopentadecanoylglycerol + Phosphatidylglycerol (diante-isopentadecanoyl, ante-iso-C15:0) → cardiolipin (ante-isotetrapentadecanoyl, ante-iso-C15:0) + CMP + H+ in the cytoplasm. cardiolipin synthase II (ante-iso-C15:0) (EC 2.7.8.41), encoded by SC1A8A.09c.
- CDP-1,2-diante-isopentadecanoylglycerol + Glycerol 3-phosphate → CMP + H+ + Phosphatidylglycerophosphate (diante-isopentadecanoyl, ante-iso-C15:0) in the cytoplasm. Phosphatidylglycerol synthase (ante-iso-C15:0) (EC 2.7.8.5), encoded by SCL2.17c or pgsA.
- CDP-1,2-diante-isopentadecanoylglycerol + myo-Inositol → CMP + H+ + phosphatidylinositol (diante-isopentadecanoyl, ante-iso-C15:0) in the cytoplasm. Phosphatidylinositol synthase (ante-iso-C15:0), encoded by SCL2.17c.
- CDP-1,2-diante-isopentadecanoylglycerol + L-Serine → CMP + H+ + phosphatidylserine (diante-isopentadecanoyl, ante-iso-C15:0) in the cytoplasm. Phosphatidylserine syntase (ante-iso-C15:0) (EC 2.7.8.8), encoded by SC9C7.03c.
- H+ + phosphatidylserine (diante-isopentadecanoyl, ante-iso-C15:0) → CO2 + phosphatidylethanolamine (diante-isopentadecanoyl, ante-iso-C15:0) in the cytoplasm. Phosphatidylserine decarboxylase (ante-iso-C15:0) (EC 4.1.1.65), encoded by SC9C7.04c.
- CTP + H+ + 1,2-diante-isoheptadecanoyl-sn-glycerol 3-phosphate → CDP-1,2-diante-isoheptadecanoylglycerol + Diphosphate in the cytoplasm. CDP-diacylglycerol synthetase (ante-iso-C17:0) (EC 2.7.7.41), encoded by SC6A9.39c.
- CDP-1,2-diante-isoheptadecanoylglycerol + Phosphatidylglycerol (diante-isoheptadecanoyl, ante-iso-C17:0) → cardiolipin (ante-isotetraheptadecanoyl, ante-iso-C17:0) + CMP + H+ in the cytoplasm. cardiolipin synthase II (ante-iso-C17:0) (EC 2.7.8.41), encoded by SC1A8A.09c.
- CDP-1,2-diante-isoheptadecanoylglycerol + Glycerol 3-phosphate → CMP + H+ + Phosphatidylglycerophosphate (diante-isoheptadecanoyl, ante-iso-C17:0) in the cytoplasm. Phosphatidylglycerol synthase (ante-iso-C17:0) (EC 2.7.8.5), encoded by SCL2.17c or pgsA.
- CDP-1,2-diante-isoheptadecanoylglycerol + myo-Inositol → CMP + H+ + phosphatidylinositol (diante-isoheptadecanoyl, ante-iso-C17:0) in the cytoplasm. Phosphatidylinositol synthase (ante-iso-C17:0), encoded by SCL2.17c.
- CDP-1,2-diante-isoheptadecanoylglycerol + L-Serine → CMP + H+ + phosphatidylserine (diante-isoheptadecanoyl, ante-iso-C17:0) in the cytoplasm. Phosphatidylserine syntase (ante-iso-C17:0) (EC 2.7.8.8), encoded by SC9C7.03c.
- H+ + phosphatidylserine (diante-isoheptadecanoyl, ante-iso-C17:0) → CO2 + phosphatidylethanolamine (diante-isoheptadecanoyl, ante-iso-C17:0) in the cytoplasm. Phosphatidylserine decarboxylase (ante-iso-C17:0) (EC 4.1.1.65), encoded by SC9C7.04c.
- CTP + H+ + 1,2-diisotetradecanoyl-sn-glycerol 3-phosphate → CDP-1,2-diisotetradecanoylglycerol + Diphosphate in the cytoplasm. CDP-diacylglycerol synthetase (iso-C14:0) (EC 2.7.7.41), encoded by SC6A9.39c.
- CDP-1,2-diisotetradecanoylglycerol + Phosphatidylglycerol (diisotetradecanoyl, iso-C14:0) → cardiolipin (isotetratetradecanoyl, iso-C14:0) + CMP + H+ in the cytoplasm. cardiolipin synthase II (iso-C14:0) (EC 2.7.8.41), encoded by SC1A8A.09c.
- CDP-1,2-diisotetradecanoylglycerol + Glycerol 3-phosphate → CMP + H+ + Phosphatidylglycerophosphate (diisotetradecanoyl, iso-C14:0) in the cytoplasm. Phosphatidylglycerol synthase (iso-C14:0) (EC 2.7.8.5), encoded by SCL2.17c or pgsA.
- CDP-1,2-diisotetradecanoylglycerol + myo-Inositol → CMP + H+ + phosphatidylinositol (diisotetradecanoyl, iso-C14:0) in the cytoplasm. Phosphatidylinositol synthase (iso-C14:0), encoded by SCL2.17c.
- CDP-1,2-diisotetradecanoylglycerol + L-Serine → CMP + H+ + phosphatidylserine (diisotetradecanoyl, iso-C14:0) in the cytoplasm. Phosphatidylserine syntase (iso-C14:0) (EC 2.7.8.8), encoded by SC9C7.03c.
- H+ + phosphatidylserine (diisotetradecanoyl, iso-C14:0) → CO2 + phosphatidylethanolamine (diisotetradecanoyl, iso-C14:0) in the cytoplasm. Phosphatidylserine decarboxylase (iso-C14:0) (EC 4.1.1.65), encoded by SC9C7.04c.
- CTP + H+ + 1,2-diisopentadecanoyl-sn-glycerol 3-phosphate → CDP-1,2-diisopentadecanoylglycerol + Diphosphate in the cytoplasm. CDP-diacylglycerol synthetase (iso-C15:0) (EC 2.7.7.41), encoded by SC6A9.39c.
- CDP-1,2-diisopentadecanoylglycerol + Phosphatidylglycerol (diisopentadecanoyl, iso-C15:0) → cardiolipin (isotetrapentadecanoyl, iso-C15:0) + CMP + H+ in the cytoplasm. cardiolipin synthase II (iso-C15:0) (EC 2.7.8.41), encoded by SC1A8A.09c.
- CDP-1,2-diisopentadecanoylglycerol + Glycerol 3-phosphate → CMP + H+ + Phosphatidylglycerophosphate (diisopentadecanoyl, iso-C15:0) in the cytoplasm. Phosphatidylglycerol synthase (iso-C15:0) (EC 2.7.8.5), encoded by SCL2.17c or pgsA.
- CDP-1,2-diisopentadecanoylglycerol + myo-Inositol → CMP + H+ + phosphatidylinositol (diisopentadecanoyl, iso-C15:0) in the cytoplasm. Phosphatidylinositol synthase (iso-C15:0), encoded by SCL2.17c.
- CDP-1,2-diisopentadecanoylglycerol + L-Serine → CMP + H+ + phosphatidylserine (diisopentadecanoyl, iso-C15:0) in the cytoplasm. Phosphatidylserine syntase (iso-C15:0) (EC 2.7.8.8), encoded by SC9C7.03c.
- H+ + phosphatidylserine (diisopentadecanoyl, iso-C15:0) → CO2 + phosphatidylethanolamine (diisopentadecanoyl, iso-C15:0) in the cytoplasm. Phosphatidylserine decarboxylase (iso-C15:0) (EC 4.1.1.65), encoded by SC9C7.04c.
- CTP + H+ + 1,2-diisohexadecanoyl-sn-glycerol 3-phosphate → CDP-1,2-diisohexadecanoylglycerol + Diphosphate in the cytoplasm. CDP-diacylglycerol synthetase (iso-C16:0) (EC 2.7.7.41), encoded by SC6A9.39c.
- CDP-1,2-diisohexadecanoylglycerol + Phosphatidylglycerol (diisohexadecanoyl, iso-C16:0) → cardiolipin (isotetrahexadecanoyl, iso-C16:0) + CMP + H+ in the cytoplasm. cardiolipin synthase II (iso-C16:0) (EC 2.7.8.41), encoded by SC1A8A.09c.
- CDP-1,2-diisohexadecanoylglycerol + Glycerol 3-phosphate → CMP + H+ + Phosphatidylglycerophosphate (diisohexadecanoyl, iso-C16:0) in the cytoplasm. Phosphatidylglycerol synthase (iso-C16:0) (EC 2.7.8.5), encoded by SCL2.17c or pgsA.
- CDP-1,2-diisohexadecanoylglycerol + myo-Inositol → CMP + H+ + phosphatidylinositol (diisohexadecanoyl, iso-C16:0) in the cytoplasm. Phosphatidylinositol synthase (iso-C16:0), encoded by SCL2.17c.
- CDP-1,2-diisohexadecanoylglycerol + L-Serine → CMP + H+ + phosphatidylserine (diisohexadecanoyl, iso-C16:0) in the cytoplasm. Phosphatidylserine syntase (iso-C16:0) (EC 2.7.8.8), encoded by SC9C7.03c.
- H+ + phosphatidylserine (diisohexadecanoyl, iso-C16:0) → CO2 + phosphatidylethanolamine (diisohexadecanoyl, iso-C16:0) in the cytoplasm. Phosphatidylserine decarboxylase (iso-C16:0) (EC 4.1.1.65), encoded by SC9C7.04c.
- CTP + H+ + 1,2-diisoheptadecanoyl-sn-glycerol 3-phosphate → CDP-1,2-diisoheptadecanoylglycerol + Diphosphate in the cytoplasm. CDP-diacylglycerol synthetase (iso-C17:0) (EC 2.7.7.41), encoded by SC6A9.39c.
- CDP-1,2-diisoheptadecanoylglycerol + Phosphatidylglycerol (diisoheptadecanoyl, iso-C17:0) → cardiolipin (isotetraheptadecanoyl, iso-C17:0) + CMP + H+ in the cytoplasm. cardiolipin synthase II (iso-C17:0) (EC 2.7.8.41), encoded by SC1A8A.09c.
- CDP-1,2-diisoheptadecanoylglycerol + Glycerol 3-phosphate → CMP + H+ + Phosphatidylglycerophosphate (diisoheptadecanoyl, iso-C17:0) in the cytoplasm. Phosphatidylglycerol synthase (iso-C17:0) (EC 2.7.8.5), encoded by SCL2.17c or pgsA.
- CDP-1,2-diisoheptadecanoylglycerol + myo-Inositol → CMP + H+ + phosphatidylinositol (diisoheptadecanoyl, iso-C17:0) in the cytoplasm. Phosphatidylinositol synthase (iso-C17:0), encoded by SCL2.17c.
- CDP-1,2-diisoheptadecanoylglycerol + L-Serine → CMP + H+ + phosphatidylserine (diisoheptadecanoyl, iso-C17:0) in the cytoplasm. Phosphatidylserine syntase (iso-C17:0) (EC 2.7.8.8), encoded by SC9C7.03c.
- H+ + phosphatidylserine (diisoheptadecanoyl, iso-C17:0) → CO2 + phosphatidylethanolamine (diisoheptadecanoyl, iso-C17:0) in the cytoplasm. Phosphatidylserine decarboxylase (iso-C17:0) (EC 4.1.1.65), encoded by SC9C7.04c.
- CTP + H+ + 1,2-diisooctadecanoyl-sn-glycerol 3-phosphate → CDP-1,2-diisooctadecanoylglycerol + Diphosphate in the cytoplasm. CDP-diacylglycerol synthetase (iso-C18:0) (EC 2.7.7.41), encoded by SC6A9.39c.
- CDP-1,2-diisooctadecanoylglycerol + Phosphatidylglycerol (diisooctadecanoyl, iso-C18:0) → cardiolipin (isotetraoctadecanoyl, iso-C18:0) + CMP + H+ in the cytoplasm. cardiolipin synthase II (iso-C18:0) (EC 2.7.8.41), encoded by SC1A8A.09c.
- CDP-1,2-diisooctadecanoylglycerol + Glycerol 3-phosphate → CMP + H+ + Phosphatidylglycerophosphate (diisooctadecanoyl, iso-C18:0) in the cytoplasm. Phosphatidylglycerol synthase (iso-C18:0) (EC 2.7.8.5), encoded by SCL2.17c or pgsA.
- CDP-1,2-diisooctadecanoylglycerol + myo-Inositol → CMP + H+ + phosphatidylinositol (diisooctadecanoyl, iso-C18:0) in the cytoplasm. Phosphatidylinositol synthase (iso-C18:0), encoded by SCL2.17c.
- CDP-1,2-diisooctadecanoylglycerol + L-Serine → CMP + H+ + phosphatidylserine (diisooctadecanoyl, iso-C18:0) in the cytoplasm. Phosphatidylserine syntase (iso-C18:0) (EC 2.7.8.8), encoded by SC9C7.03c.
- H+ + phosphatidylserine (diisooctadecanoyl, iso-C18:0) → CO2 + phosphatidylethanolamine (diisooctadecanoyl, iso-C18:0) in the cytoplasm. Phosphatidylserine decarboxylase (iso-C18:0) (EC 4.1.1.65), encoded by SC9C7.04c.
- sn-Glycero-3-phosphocholine + H2O → Choline + Glycerol 3-phosphate + H+ in the cytoplasm. Glycerophosphodiester phosphodiesterase (Glycerophosphocholine) (EC 3.1.4.46), encoded by 2SCG4.06 or SC6D7.20c or SCO1565 or SC3C9.03 or SCBAC25E3.13c or SC6A9.06 or SC5F1.04c.
- Glycerol 3-phosphate + NADP+ ⇌ Dihydroxyacetone phosphate + H+ + NADPH in the cytoplasm. glycerol-3-phosphate dehydrogenase (NADP) (EC 1.1.1.94), encoded by gpsA.
- CTP + Glycerol 3-phosphate + H+ → CDPglycerol + Diphosphate in the cytoplasm. glycerol-3-phosphate cytidylyltransferase (EC 2.7.7.39), no gene assigned.
- FAD + Glycerol 3-phosphate → Dihydroxyacetone phosphate + FADH2 in the cytoplasm. Glycerol-3-phosphate dehydrogenase (EC 1.1.5.3), encoded by SCO0670 or SCI52.03 or SCD63.06 or (SC8F11.31 and SC8F11.32).
- sn-Glycero-3-phosphocholine + H2O → Choline + Glycerol 3-phosphate + H+ in the extracellular. Glycerophosphodiester phosphodiesterase (Glycerophosphocholine) (EC 3.1.4.46), encoded by 2SCG4.06 or SC6D7.20c or SCO1565 or SC3C9.03 or SCBAC25E3.13c or SC6A9.06 or SC5F1.04c.
- sn-Glycero-3-phosphoethanolamine + H2O → Ethanolamine + Glycerol 3-phosphate + H+ in the cytoplasm. Glycerophosphodiester phosphodiesterase (Glycerophosphoethanolamine) (EC 3.1.4.46), encoded by 2SCG4.06 or SC6D7.20c or SCO1565 or SC3C9.03 or SCBAC25E3.13c or SC6A9.06 or SC5F1.04c.
- Ethanolamine → Acetaldehyde + Ammonium in the cytoplasm. Ethanolamine ammonia-lyase (EC 4.3.1.7), no gene assigned.
- sn-Glycero-3-phosphoethanolamine + H2O → Ethanolamine + Glycerol 3-phosphate + H+ in the extracellular. Glycerophosphodiester phosphodiesterase (Glycerophosphoethanolamine) (EC 3.1.4.46), encoded by 2SCG4.06 or SC6D7.20c or SCO1565 or SC3C9.03 or SCBAC25E3.13c or SC6A9.06 or SC5F1.04c.
- H2O + 1,2-didodecanoyl-sn-glycerol 3-phosphate → 1,2-Diacyl-sn-glycerol (didodecanoyl, n-C12:0) + Phosphate in the cytoplasm. Phosphatidate phosphatase (n-C12:0) (EC 3.1.3.4), no gene assigned.
- H2O + 1,2-ditetradecanoyl-sn-glycerol 3-phosphate → 1,2-Diacyl-sn-glycerol (ditetradecanoyl, n-C14:0) + Phosphate in the cytoplasm. Phosphatidate phosphatase (n-C14:0) (EC 3.1.3.4), no gene assigned.
- H2O + 1,2-ditetradec-7-enoyl-sn-glycerol 3-phosphate → 1,2-Diacyl-sn-glycerol (ditetradec-7-enoyl, n-C14:1) + Phosphate in the cytoplasm. Phosphatidate phosphatase (n-C14:1) (EC 3.1.3.4), no gene assigned.
- H2O + 1,2-dipentadecanoyl-sn-glycerol 3-phosphate → 1,2-Diacyl-sn-glycerol (dipentadecanoyl, n-C15:0) + Phosphate in the cytoplasm. Phosphatidate phosphatase (n-C15:0) (EC 3.1.3.4), no gene assigned.
- H2O + 1,2-dihexadecanoyl-sn-glycerol 3-phosphate → 1,2-Diacyl-sn-glycerol (dihexadecanoyl, n-C16:0) + Phosphate in the cytoplasm. Phosphatidate phosphatase (n-C16:0) (EC 3.1.3.4), no gene assigned.
- H2O + 1,2-dihexadec-9-enoyl-sn-glycerol 3-phosphate → 1,2-Diacyl-sn-glycerol (dihexadec-9-enoyl, n-C16:1) + Phosphate in the cytoplasm. Phosphatidate phosphatase (n-C16:1) (EC 3.1.3.4), no gene assigned.
- H2O + 1,2-diheptadecanoyl-sn-glycerol 3-phosphate → 1,2-Diacyl-sn-glycerol (diheptadecanoyl, n-C17:0) + Phosphate in the cytoplasm. Phosphatidate phosphatase (n-C17:0) (EC 3.1.3.4), no gene assigned.
- H2O + 1,2-dioctadecanoyl-sn-glycerol 3-phosphate → 1,2-Diacyl-sn-glycerol (dioctadecanoyl, n-C18:0) + Phosphate in the cytoplasm. Phosphatidate phosphatase (n-C18:0) (EC 3.1.3.4), no gene assigned.
- H2O + 1,2-dioctadec-11-enoyl-sn-glycerol 3-phosphate → 1,2-Diacyl-sn-glycerol (dioctadec-11-enoyl, n-C18:1) + Phosphate in the cytoplasm. Phosphatidate phosphatase (n-C18:1) (EC 3.1.3.4), no gene assigned.
- H2O + 1,2-diante-isopentadecanoyl-sn-glycerol 3-phosphate → 1,2-Diacyl-sn-glycerol (diante-isopentadecanoyl, ante-iso-C15:0) + Phosphate in the cytoplasm. Phosphatidate phosphatase (ante-iso-C15:0) (EC 3.1.3.4), no gene assigned.
- H2O + 1,2-diante-isoheptadecanoyl-sn-glycerol 3-phosphate → 1,2-Diacyl-sn-glycerol (diante-isoheptadecanoyl, ante-iso-C17:0) + Phosphate in the cytoplasm. Phosphatidate phosphatase (ante-iso-C17:0) (EC 3.1.3.4), no gene assigned.
- H2O + 1,2-diisotetradecanoyl-sn-glycerol 3-phosphate → 1,2-Diacyl-sn-glycerol (diisotetradecanoyl, iso-C14:0) + Phosphate in the cytoplasm. Phosphatidate phosphatase (iso-C14:0) (EC 3.1.3.4), no gene assigned.
- H2O + 1,2-diisopentadecanoyl-sn-glycerol 3-phosphate → 1,2-Diacyl-sn-glycerol (diisopentadecanoyl, iso-C15:0) + Phosphate in the cytoplasm. Phosphatidate phosphatase (iso-C15:0) (EC 3.1.3.4), no gene assigned.
- H2O + 1,2-diisohexadecanoyl-sn-glycerol 3-phosphate → 1,2-Diacyl-sn-glycerol (diisohexadecanoyl, iso-C16:0) + Phosphate in the cytoplasm. Phosphatidate phosphatase (iso-C16:0) (EC 3.1.3.4), no gene assigned.
- H2O + 1,2-diisoheptadecanoyl-sn-glycerol 3-phosphate → 1,2-Diacyl-sn-glycerol (diisoheptadecanoyl, iso-C17:0) + Phosphate in the cytoplasm. Phosphatidate phosphatase (iso-C17:0) (EC 3.1.3.4), no gene assigned.
- H2O + 1,2-diisooctadecanoyl-sn-glycerol 3-phosphate → 1,2-Diacyl-sn-glycerol (diisooctadecanoyl, iso-C18:0) + Phosphate in the cytoplasm. Phosphatidate phosphatase (iso-C18:0) (EC 3.1.3.4), no gene assigned.

Genes: gpsA, SC3A4.07c, SC1A8A.09c, SC6A9.39c, 2SCG4.06, SC6D7.20c, SCO1565, SC3C9.03, SCBAC25E3.13c, SC6A9.06, SC5F1.04c, SCL2.17c, pgsA, SC9C7.04c, SC9C7.03c, SCO0670, SCI52.03, SCD63.06, SC8F11.31, SC8F11.32

Subsystem: Glycerophospholipid metabolism